Target: MC3R
Organism: Homo sapiens
Identifier: P41968
Protein name: Melanocortin receptor 3

Regulation collected from pathway and interaction resources:
- AGRP (Agouti-related protein) inhibits (majority of sources) or activates MC3R [CellPhoneDB, CellTalkDB, Fantom5, Guide2Pharma, HINT, HPMR, HPRD, KEGG, Ramilowski2015, SIGNOR, STRING, Wang, connectomeDB2020, iTALK, scConnect; PMID 11747427, 9311920, 9819197, 9893984, 10318826, 20371771]
- POMC (Pro-opiomelanocortin) activates MC3R [CellChatDB, CellPhoneDB, CellTalkDB, Fantom5, Guide2Pharma, HPMR, KEGG, Ramilowski2015, SIGNOR, STRING, Wang, connectomeDB2020, iTALK, scConnect; PMID 10358030, 10493100, 7774675, 11024027, 17702843, 20371771]
- ASIP (Agouti-signaling protein) inhibits MC3R [CellTalkDB, Cellinker, Fantom5, HPRD, Ramilowski2015, SIGNOR, connectomeDB2020, iTALK; PMID 9058374, 20371771]
- MRAP (Melanocortin-2 receptor accessory protein) inhibits MC3R [SIGNOR; PMID 19329486]
- MRAP2 (Melanocortin-2 receptor accessory protein 2) inhibits MC3R [SIGNOR; PMID 19329486]
- Signalling regulators without a cited paper, each activates MC3R: LCT [KEGG]
- 92432 activates MC3R [SIGNOR; PMID 17702843]

Intercellular roles and location: cell surface, extracellular, intracellular, plasma membrane, plasma membrane transmembrane, receptor, transmembrane
NetPath pathways: Ghrelin